Pathway figure: Fatty acid synthesis and Akt-mediated regulation of lipid metabolism via phosphorylation of its targets and SREBP-dependent expression of various proteins (in light blue)
Paper: A New Twist in Protein Kinase B/Akt Signaling: Role of Altered Cancer Cell Metabolism in Akt-Mediated Therapy Resistance. Isabell Götting, et al. Int J Mol Sci. 2020 Nov;21(22):8563. PMC7697684, F7
Text mining of the figure suggests these Homo sapiens genes: LDLR, FAS, ACLY

Caption: Schematic representation of fatty acid synthesis and Akt-mediated regulation of lipid metabolism via phosphorylation of its targets and SREBP-dependent expression of various proteins (in light blue). Green arrows indicate Akt-dependent activation, black arrows show the metabolic pathway. Abbreviations: acetyl-CoA carboxylase (ACC), ATP-citrate lyase (ACLY), fatty acid (FA), fatty acid synthase (FASN), low density lipoprotein receptor (LDLR) mechanistic target of rapamycin/mammalian target of rapamycin (mTORC1), stearoyl-coenzyme A desaturase 1 (SCD1), Sterol regulatory element binding proteins (SREBP).
